thymine degradation

Organisms with evidence: Arabidopsis thaliana, Zea mays, Limonium latifolium, Triticum aestivum, Zea mays
Source: PlantCyc 17.0

Identifier: PWY-6430
Pathway class: Pyrimidine Nucleobase Degradation
Expected taxonomic range: Lachancea; Bacteria; Viridiplantae; Mammalia
References: PMID 16655478, 18261476, 16656066, 11161056, 16540542, 4986615, 3553866, 1903745, 11759049, 3926948, 12670488, 4841987

Summary:
General Background Pyrimidines can be catabolized through three different pathways. The best characterized is the reductive pathway (this pathway and uracil degradation II (reductive)) in which pyrimidines are reduced toβ-amino acids, CO2 and ammonia. The pathway is found in mammals, plants, some fungi and microorganisms [PMID 13428755, 13416173, 16656066, 16655478, 10656811]. The oxidative pathway (see uracil degradation I (oxidative)) is only found in a few bacterial species and has not been characterized nearly as well. In it uracil is converted to urea and malonate via barbiturate [PMID 12981104, 14955523]. A third pathway has recently been discovered in E. coli and other bacteria, but has not been characterized yet [PMID 16540542]. About This Pathway Some bacterial species are known to catabolize pyrimidines via a reductive pathway leading to the production of β-amino acids. The reductive pathway has been observed in various microorganisms including Clostridium uracilicum [PMID 13416173, 13416174], Acidovorax facilis [PMID 4986615], Escherichia coli B [PMID 3553866], Pseudomonas aeruginosa [PMID 1903745], Ralstonia pickettii [PMID 7710277], Pseudomonas stutzeri, Pseudomonas putida [PMID 11759049], Burkholderia cepacia, Salmonella enterica enterica serovar Typhimurium [PMID 3926948] and Brevibacillus agri [PMID 12670488]. The reductive pathway of thymine is essentially the same in mammalian tissues [PMID 12981074, 13428755]. The product of the pathway, (R)-3-amino-2-methylpropanoate, is is a non-protein amino acid [PMID 4841987]. The stereoisomer of this compound, (S)-3-amino-2-methylpropanoate, is produced via the degradation of L-valine (see valine degradation I). While the (S) isomer is reabsorbed into the plasma, the (R) isomer is eliminated in urine [PMID 4841987, 6945923]. The pathway proceeds in three sequential enzymatic steps. The first enzyme is (NADP)-dependent dihydropyrimidine dehydrogenase (EC 1.3.1.2), which catalyzes the reversible reduction of both uracil and thymine to 5,6-dihydrouracil and 5,6-dihydrothymine, respectively. The second enzyme, dihydropyrimidinase (EC 3.5.2.2) performs reversible hydrolytic ring-opening of 5,6-dihydrouracil and 5,6-dihydrothymine to 3-ureidopropionate and 3-ureido-isobutyrate, respectively. Finally, 3-amino-isobutyrate synthase / β-alanine synthase (EC 3.5.1.6) catalyzes the irreversible hydrolysis of 3-ureidopropionate and 3-ureido-isobutyrate to β-alanine and 3-amino-isobutyrate, respectively, in a reaction that produces ammonium and carbon dioxide.

Steps:
1. thymine + NADPH + H+ <=> 5,6-dihydrothymine + NADP+ (EC 1.3.1.2; RXN-11209)
   no enzyme is linked to this step in the database
2. 5,6-dihydrothymine + H2O <=> 3-(carbamoylamino)-2-methylpropanoate + H+ (EC 3.5.2.2; RXN-11211)
   no enzyme is linked to this step in the database
3. 3-(carbamoylamino)-2-methylpropanoate + H2O + 2 H+ => (R)-3-amino-2-methylpropanoate + ammonium + CO2 (EC 3.5.1.6; RXN-11210)
   no enzyme is linked to this step in the database
